SBML model, repository popellab/SPQSP_PDAC: Immune Oncology Model (part 2 of 6)

29. Reaction_29: Treg [V_P] => (nothing)
   rate = mwb780815d_0dfa_40ae_9b18_dceb668eeabf * mw4c47aaa0_c1ef_4249_8eb9_e5f87e514c31
   T cell death in the peripheral compartment
30. Reaction_30: Treg [V_LN] => (nothing)
   rate = mwb780815d_0dfa_40ae_9b18_dceb668eeabf * mw08344006_99d4_429e_bf2b_45729ce116d3
   T cell death in the lymph node compartment
31. Reaction_31: Treg [V_T] => (nothing)
   rate = mwb780815d_0dfa_40ae_9b18_dceb668eeabf * mw65ac5221_2587_4aed_acf4_e601a5cf3d62
   T cell death in the tumor compartment
32. Reaction_32: Treg [V_T] => (nothing)
   rate = (1 - mw4950602b_9547_4953_bcf6_530fde4604b7) * mw23a009f5_23a0_4cc0_8660_956fae85e948 * mw65ac5221_2587_4aed_acf4_e601a5cf3d62 * mwbb0d30c4_09ad_4886_bcd0_fa9a4b39f54c / (mwd1549caa_70e1_4889_b902_26e880d64e4c^2 + mwbb0d30c4_09ad_4886_bcd0_fa9a4b39f54c)
   Induced Treg clearance upon antigen clearance (nTregs persist)
33. Reaction_33: (nothing) => Treg [V_T]
   rate = mwb4744ba0_6c53_487b_836b_cacb286d4838 * mw65ac5221_2587_4aed_acf4_e601a5cf3d62 * (1 - mw65ac5221_2587_4aed_acf4_e601a5cf3d62 / (mwc956e2c9_13e9_4078_9080_b0c901ff178e * mw026862eb_87b1_405a_b373_64e65f51ca39 + mw0ebcbcfd_1ae1_4b65_978f_4079890aa5d9))
   Tumor-local Treg proliferation, logistic on baseline carrying capacity rho_Treg_max*V_T. The apCAF-driven additive cap (rho_Treg_apCAF_extra*H_apCAF) was retired 2026-05-01 after a counterfactual SBI showed the data prefers it off (Treg fits improve, cd4_helper drops out of LIKELY_MISSPECIFIED, D²_post/D²_prior improves). Direct Th→Treg conversion via apCAF (k_apCAF_Treg, in fibroblast_module_enhanced) remains as the residual apCAF→Treg coupling.
34. Reaction_34: Treg [V_C] => Treg [V_P]
   rate = mw943e738d_e409_40e2_9b39_5ec19b4f69d3 * mw4dbc5e3f_6cb8_4a6f_9781_ef1983522e3c
   T cell transport into the peripheral compartment
35. Reaction_35: Treg [V_P] => Treg [V_C]
   rate = mw98a4b1f2_72fa_42ad_aab5_58c66a7f44e1 * mw4c47aaa0_c1ef_4249_8eb9_e5f87e514c31
   T cell transport out of the peripheral compartment
36. Reaction_36: Treg [V_C] => Treg [V_T]
   rate = mwb91fe223_dac4_4030_a256_ef2c54025b1c * mw026862eb_87b1_405a_b373_64e65f51ca39 * mw4dbc5e3f_6cb8_4a6f_9781_ef1983522e3c * mwd1549caa_70e1_4889_b902_26e880d64e4c^2 / (mwd1549caa_70e1_4889_b902_26e880d64e4c^2 + mwbb0d30c4_09ad_4886_bcd0_fa9a4b39f54c)
   T cell transport into the tumor compartment
37. Reaction_37: Treg [V_LN] => Treg [V_C]
   rate = mwc15b4498_48dc_4e0e_a8d4_0b032511d67c * mw08344006_99d4_429e_bf2b_45729ce116d3
   T cell transport out of the lymph node compartment
38. Reaction_38: (nothing) => CCL5 [V_T]
   rate = mw73af762c_059d_4b5c_95c3_0a68cb14f1d9 * mwd1549caa_70e1_4889_b902_26e880d64e4c
   CCL5 secretion by PDAC cancer cells (FOXP3-driven)
39. Reaction_39: CCL5 [V_T] => (nothing)
   rate = mw05e51bf1_9637_47c7_83b0_2cf4f6e10bd6 * mw04b8dbcb_6c33_45e5_9250_051c78627b80 * mw026862eb_87b1_405a_b373_64e65f51ca39
   CCL5 degradation in tumor compartment
40. Reaction_40: Treg [V_C] => Treg [V_T]
   rate = mwd1c61899_8570_453e_b9cb_bcccf98e6b28 * mw026862eb_87b1_405a_b373_64e65f51ca39 * mw4dbc5e3f_6cb8_4a6f_9781_ef1983522e3c * mwffac3ab2_e15f_4fa2_ad75_2c34c7b2eb0d
   CCR5-dependent Treg recruitment to tumor (CCL5-mediated, selective for Tregs)
41. Reaction_41: (nothing) => nCD8 [V_C]
   rate = mw43a6827d_6899_41d8_8462_5e2aa72f7d60 / mwdc4aad60_87bc_4bee_b51c_03da785413d7
   Thymic output of naive T cell to blood
42. Reaction_42: (nothing) => nCD8 [V_P]
   rate = mw78e22567_28f2_486b_9d99_26678446186b / mwdc4aad60_87bc_4bee_b51c_03da785413d7 * mw9dc99e09_d830_41fe_b214_b226d5728da6 / (mwf4c79010_bb79_4107_b75f_d4a4d844103a / mwdc4aad60_87bc_4bee_b51c_03da785413d7 + mw9dc99e09_d830_41fe_b214_b226d5728da6)
   Naive T cell proliferation in the peripheral compartment
43. Reaction_43: (nothing) => nCD8 [V_LN]
   rate = mw78e22567_28f2_486b_9d99_26678446186b / mwdc4aad60_87bc_4bee_b51c_03da785413d7 * mwd96895f0_573b_40b5_8eb4_3ab1d00e9536 / (mwf4c79010_bb79_4107_b75f_d4a4d844103a / mwdc4aad60_87bc_4bee_b51c_03da785413d7 + mwd96895f0_573b_40b5_8eb4_3ab1d00e9536)
   Naive T cell proliferation in the TDLN compartment
44. Reaction_44: nCD8 [V_P] => (nothing)
   rate = mw99bc53ec_f3f8_45e6_8b6c_f70f3accf38e * mw9dc99e09_d830_41fe_b214_b226d5728da6
   Naive T cell death in the peripheral compartment
45. Reaction_45: nCD8 [V_C] => (nothing)
   rate = mw99bc53ec_f3f8_45e6_8b6c_f70f3accf38e * mw1432180e_fdfa_4d98_b5be_f1c49ec36a04
   Naive T cell death in the central compartment
46. Reaction_46: nCD8 [V_LN] => (nothing)
   rate = mw99bc53ec_f3f8_45e6_8b6c_f70f3accf38e * mwd96895f0_573b_40b5_8eb4_3ab1d00e9536
   Naive T cell death in the TDLN compartment
47. Reaction_47: nCD8 [V_C] => nCD8 [V_P]
   rate = mwaf31d837_51c3_48cd_a72a_0c695bafa0f3 * mw1432180e_fdfa_4d98_b5be_f1c49ec36a04
   Naive T cell entry into the peripheral compartment
48. Reaction_48: nCD8 [V_P] => nCD8 [V_C]
   rate = mw5f91d3d5_99d3_4a93_beda_f40d824bb175 * mw9dc99e09_d830_41fe_b214_b226d5728da6
   Naive T cell exit from the peripheral compartment
49. Reaction_49: nCD8 [V_C] => nCD8 [V_LN]
   rate = mwa346d8d3_48db_4e6e_9b53_9d9fedca1d42 * mw1432180e_fdfa_4d98_b5be_f1c49ec36a04
   Naive T cell entry into the lymph node
50. Reaction_50: nCD8 [V_LN] => nCD8 [V_C]
   rate = mw6a129303_c854_4ad0_b68a_f0f3d09e83d2 * mwd96895f0_573b_40b5_8eb4_3ab1d00e9536
   Naive T cell exit from the lymph node
51. Reaction_51: nCD8 [V_LN] => (nothing)
   rate = mw08d9019d_f634_485b_87ea_1f80497b0a50 * mwf7cc6e71_527c_4a7a_a58f_2a6f2b2243c1 * mw035384ef_ed4b_4342_8b8b_89b25196e8e8 * mwd96895f0_573b_40b5_8eb4_3ab1d00e9536
   Naive CD8 T cell activation by mature cDC1 (cross-presentation)
52. Reaction_52: (nothing) => aCD8 [V_LN]
   rate = mw08d9019d_f634_485b_87ea_1f80497b0a50 * mwf7cc6e71_527c_4a7a_a58f_2a6f2b2243c1 * mw035384ef_ed4b_4342_8b8b_89b25196e8e8 * mwd96895f0_573b_40b5_8eb4_3ab1d00e9536 * mw8c1dd3ea_d662_463c_add0_f9c45df6d75e * mw9d31c9e2_d487_40f1_a06e_dc36debdde56
   Clonal expansion of activated T cells (mechanistic formulation)
53. Reaction_53: aCD8 [V_LN] => (nothing)
   rate = mw1774acc1_d71d_4443_99aa_e9e20f10a829 / mw704d5863_fa8e_483a_80d4_dac482746473 * mw1bf0767f_74a5_4218_a764_c4c1a9bea422
   aCD8 cell proliferation
54. Reaction_54: (nothing) => CD8 [V_LN]
   rate = mw1774acc1_d71d_4443_99aa_e9e20f10a829 / mw704d5863_fa8e_483a_80d4_dac482746473 * 2^mw704d5863_fa8e_483a_80d4_dac482746473 * mw1bf0767f_74a5_4218_a764_c4c1a9bea422
   aCD8 cell proliferation
55. Reaction_55: CD8 [V_C] => (nothing)
   rate = mw3ef1cdf4_936e_41d0_9dcf_82a3cded97cd * mw3a30ca1a_8235_473e_82c1_da35b0ff135f
   T cell death in the central compartment
56. Reaction_56: CD8 [V_P] => (nothing)
   rate = mw3ef1cdf4_936e_41d0_9dcf_82a3cded97cd * mw7c2c3fd3_6b9f_43ad_a901_98a949df9381
   T cell death in the peripheral compartment
57. Reaction_57: CD8 [V_LN] => (nothing)
   rate = mw3ef1cdf4_936e_41d0_9dcf_82a3cded97cd * mwe8c68c17_ca2f_4388_84ae_495f693da69b
   T cell death in the lymph node compartment
58. Reaction_58: CD8 [V_T] => (nothing)
   rate = mw3ef1cdf4_936e_41d0_9dcf_82a3cded97cd * mwea51f880_42e2_46c3_b096_790855a8161e
   T cell death in the tumor compartment
59. Reaction_59: (nothing) => CD8 [V_T]
   rate = mw87ad7839_723b_47c3_ad7d_9387a4c56900 * mwea51f880_42e2_46c3_b096_790855a8161e * mw035384ef_ed4b_4342_8b8b_89b25196e8e8 * (1 - mwea51f880_42e2_46c3_b096_790855a8161e / (mwaa9cd5ad_dcb2_40a2_901e_9d3fe1e485bb * mw026862eb_87b1_405a_b373_64e65f51ca39 + mw0ebcbcfd_1ae1_4b65_978f_4079890aa5d9))
   Tumor-local CD8 proliferation (antigen-gated, carrying-cap)
60. Reaction_60: CD8 [V_T] => CD8_exh [V_T]
   rate = mw5dcaea21_6dec_4be4_b306_25cd3207a668 * mwea51f880_42e2_46c3_b096_790855a8161e * mwd1549caa_70e1_4889_b902_26e880d64e4c / (mwd1549caa_70e1_4889_b902_26e880d64e4c + mw94f29521_e113_493f_a4a8_47042b12ec87 + mw0ebcbcfd_1ae1_4b65_978f_4079890aa5d9) * (1 - mw73bc7263_019f_40e7_8af1_cdb1e798a7fa)
   Baseline T cell exhaustion from chronic antigen exposure (PDL1-indep; gated by 1-H_PD1_C1 to avoid double-counting with route 4 below)
61. Reaction_61: CD8 [V_T] => CD8_exh [V_T]
   rate = mw23a009f5_23a0_4cc0_8660_956fae85e948 * mwea51f880_42e2_46c3_b096_790855a8161e * mwbb0d30c4_09ad_4886_bcd0_fa9a4b39f54c / (mwd1549caa_70e1_4889_b902_26e880d64e4c^2 + mwbb0d30c4_09ad_4886_bcd0_fa9a4b39f54c)
   T cell clearance upon antigen clearance
62. Reaction_62: CD8 [V_T] => CD8_exh [V_T]
   rate = mw010275c5_e0c0_438f_8baa_b41c9da112a1 * mwea51f880_42e2_46c3_b096_790855a8161e * mw0dc4c2a8_11e5_45bf_a963_b30361f6e269 / (mwea51f880_42e2_46c3_b096_790855a8161e + mw0dc4c2a8_11e5_45bf_a963_b30361f6e269 + mw0ebcbcfd_1ae1_4b65_978f_4079890aa5d9) * mwf82ca35a_b94e_4c6a_a164_0160dec490cf
   T cell exhaustion from Tregs
63. Reaction_63: CD8 [V_T] => CD8_exh [V_T]
   rate = mw9145e799_e575_470b_9ac0_90a84aede930 * mwea51f880_42e2_46c3_b096_790855a8161e * mwd1549caa_70e1_4889_b902_26e880d64e4c / (mwd1549caa_70e1_4889_b902_26e880d64e4c + mwea51f880_42e2_46c3_b096_790855a8161e + mw0ebcbcfd_1ae1_4b65_978f_4079890aa5d9) * mw73bc7263_019f_40e7_8af1_cdb1e798a7fa
   T cell exhaustion from cancer (PD-1 mediated)
64. Reaction_64: CD8 [V_T] => CD8_exh [V_T]
   rate = mw13208b0f_7b67_4528_a050_a2224be6a37d * mwea51f880_42e2_46c3_b096_790855a8161e * mw3e42f83b_f03c_4296_a60d_2842cf358133
   T cell exhaustion from ECM
65. Reaction_65: CD8_exh [V_T] => (nothing)
   rate = mwf07c523e_da83_4403_921e_18aa3cdbd149 * mw6b9f3628_b00d_46cc_abc7_b42ec27709c7
   Death of exhausted CD8 T cells
66. Reaction_66: CD8 [V_C] => CD8 [V_P]
   rate = mw2a6775a6_cec7_4a14_9476_605300525512 * mw3a30ca1a_8235_473e_82c1_da35b0ff135f
   T cell transport into the peripheral compartment
67. Reaction_67: CD8 [V_P] => CD8 [V_C]
   rate = mw8ffbf27d_b687_4761_9fd2_32415142c8d7 * mw7c2c3fd3_6b9f_43ad_a901_98a949df9381
   T cell transport out of the peripheral compartment
68. Reaction_68: CD8 [V_C] => CD8 [V_T]
   rate = mw694735a9_b760_47ed_afeb_9873c07c0f75 * mw026862eb_87b1_405a_b373_64e65f51ca39 * mw3a30ca1a_8235_473e_82c1_da35b0ff135f * mwd1549caa_70e1_4889_b902_26e880d64e4c^2 / (mwd1549caa_70e1_4889_b902_26e880d64e4c^2 + mwbb0d30c4_09ad_4886_bcd0_fa9a4b39f54c) * (1 - mw9927ac08_6bc8_4805_b0d3_f9b2d9336169)
   T cell transport into the tumor compartment (reduced by CXCL12-mediated exclusion)
69. Reaction_69: CD8 [V_LN] => CD8 [V_C]
   rate = mweffe1772_2869_4cd3_b6ce_30c14dd4205f * mwe8c68c17_ca2f_4388_84ae_495f693da69b
   T cell transport out of the lymph node compartment
70. Reaction_70: C1 [V_T] => C_x [V_T]
   rate = mwb96e6689_2bfd_4ac1_80fb_b6c319d4f1fd * mwd7b3f48c_b5ce_4201_bf18_87b588f9c924 * (1 - mw78d90080_bd0f_47d6_bb61_9508484f4d5d)
   Cancer cell killing by T cells
71. Reaction_71: (nothing) => cDC1 [V_T]
   rate = mw9cc6e0b7_f627_4cb2_8eb1_58645729d98e * mw70542b05_dd91_4511_8dd8_3d0ebe22cca6 * mw026862eb_87b1_405a_b373_64e65f51ca39 * (1 - mw9c9e74ab_66cb_4617_a85e_3af897f0120f)
   cDC1 recruitment into tumor (ECM-impeded)
72. Reaction_72: cDC1 [V_T] => (nothing)
   rate = mw9cc6e0b7_f627_4cb2_8eb1_58645729d98e * mw780a1845_29e9_4e54_b318_6c93675f021f
   cDC1 death/turnover in tumor
73. Reaction_73: (nothing) => cDC1 [V_LN]
   rate = mw9cc6e0b7_f627_4cb2_8eb1_58645729d98e * (mw5dd47f2f_37c4_49cc_a39d_86f3a3159999 * mwb51ea78d_e990_44a9_a2cb_9434d79d0167 - mw6b0e1fee_c722_4e6a_81ba_f0510bb6ca47)
   cDC1 recruitment/death in LN
74. Reaction_74: cDC1 [V_T] => mcDC1 [V_T]
   rate = mwb0cf51e5_59e5_48ed_ad0e_3d782b659182 * mw780a1845_29e9_4e54_b318_6c93675f021f * (1 - (1 - mw67c413f3_dc3a_40b7_bb08_56b2aba730f6) * (1 - mw0217a7e8_ed47_4136_897e_55acbc867e17)) * (1 - mwf82ca35a_b94e_4c6a_a164_0160dec490cf) * (1 - mw0fc31ab6_23e7_4fc8_b58a_575aeb7d51be)
   cDC1 maturation in tumor (DAMP+IL12 driven, IL10+TGFb inhibited)
75. Reaction_75: mcDC1 [V_T] => mcDC1 [V_LN]
   rate = mw1bd87f9b_ef55_418c_bd66_20feecebd984 * mw1e822167_b5ac_4dce_8a4e_d05788b1729c * (1 - mw9c9e74ab_66cb_4617_a85e_3af897f0120f)
   mcDC1 migration to lymph node (ECM-impeded)
76. Reaction_76: mcDC1 [V_LN] => (nothing)
   rate = mw375eb9f3_7db2_4a53_aa78_b5a19023e844 * mwf7cc6e71_527c_4a7a_a58f_2a6f2b2243c1
   mcDC1 death in lymph node
77. Reaction_77: (nothing) => cDC2 [V_T]
   rate = mw9cc6e0b7_f627_4cb2_8eb1_58645729d98e * mwae5fb23e_66db_4d69_a99a_926bc725f02a * mw026862eb_87b1_405a_b373_64e65f51ca39 * (1 - mw9c9e74ab_66cb_4617_a85e_3af897f0120f)
   cDC2 recruitment into tumor (ECM-impeded)
78. Reaction_78: cDC2 [V_T] => (nothing)
   rate = mw9cc6e0b7_f627_4cb2_8eb1_58645729d98e * mw6ec65f9b_3b3b_482e_94ad_ccacdf68e7cb
   cDC2 death/turnover in tumor
79. Reaction_79: (nothing) => cDC2 [V_LN]
   rate = mw9cc6e0b7_f627_4cb2_8eb1_58645729d98e * (mwa4453f36_dce2_4e84_b6a7_93b5dcf72eaa * mwb51ea78d_e990_44a9_a2cb_9434d79d0167 - mw68f05807_df00_4ca6_8270_aa8dfbc57c19)
   cDC2 recruitment/death in LN
80. Reaction_80: cDC2 [V_T] => mcDC2 [V_T]
   rate = mwb3dafa91_6545_448d_a16f_a4df85ef54e8 * mw6ec65f9b_3b3b_482e_94ad_ccacdf68e7cb * (1 - (1 - mw67c413f3_dc3a_40b7_bb08_56b2aba730f6) * (1 - mw0217a7e8_ed47_4136_897e_55acbc867e17)) * (1 - mwf82ca35a_b94e_4c6a_a164_0160dec490cf) * (1 - mw0fc31ab6_23e7_4fc8_b58a_575aeb7d51be)
   cDC2 maturation in tumor (DAMP+IL12 driven, IL10+TGFb inhibited)
81. Reaction_81: mcDC2 [V_T] => mcDC2 [V_LN]
   rate = mw1bd87f9b_ef55_418c_bd66_20feecebd984 * mw50040b61_f67c_4fd2_9b5f_a3e36a0a993d * (1 - mw9c9e74ab_66cb_4617_a85e_3af897f0120f)
   mcDC2 migration to lymph node (ECM-impeded)
82. Reaction_82: mcDC2 [V_LN] => (nothing)
   rate = mw375eb9f3_7db2_4a53_aa78_b5a19023e844 * mw04d402fc_310c_47f9_9597_5bedc34f5d4d
   mcDC2 death in lymph node
83. Reaction_83: M1 [A_e] => M1 [A_s]
   rate = mw39e7877c_4a3e_4274_9ced_be1d75db78df * mw240584bb_4db5_458c_928c_73b243e32789 * mwd1d522ee_449c_4c04_9b80_7aca0a371bf6 - mwa2778bd8_a2aa_4fef_b633_488aa3c98f07 * mwf4a321f4_19ac_4a20_b902_e84b38ee5121 * mw6d76798c_dcfc_455e_829b_287f35a85784
   MHC translocation
84. Reaction_84: (nothing) => P0 [V_T]
   rate = mwdbf2a8a6_668e_4c40_a782_de9894f9b2bc * (mwe5a57e6f_ce84_4d83_9ae4_b07102bacab8 * (mwde93e23a_2d1d_45c8_ae5d_415eaaca7953 + mwbd7148d4_b0fa_4f39_8e5b_d51f61e3c0dd) * mwd7b3f48c_b5ce_4201_bf18_87b588f9c924 + mwe5a57e6f_ce84_4d83_9ae4_b07102bacab8 * mwb96e6689_2bfd_4ac1_80fb_b6c319d4f1fd * mwd7b3f48c_b5ce_4201_bf18_87b588f9c924)
   Antigen deposition from dying cancer cells
85. Reaction_85: P0 [V_T] => (nothing)
   rate = mw7fafa2fe_369c_499d_ac58_1c32aadcd722 * mwddae80e4_2e10_4a04_a71a_0ff06d595889 * mw026862eb_87b1_405a_b373_64e65f51ca39
   Free antigen degradation
86. Reaction_86: P0 [V_T] => (nothing)
   rate = mwb6879df1_a046_4317_9fb6_d17127969a83 * mwae964a35_a00d_41e9_a0dc_1377bb8c8baa * mwddae80e4_2e10_4a04_a71a_0ff06d595889 * mw026862eb_87b1_405a_b373_64e65f51ca39
   Antigen uptake by all DC subtypes (cDC1+cDC2)
87. Reaction_87: (nothing) => P0 [V_e]
   rate = mwb6879df1_a046_4317_9fb6_d17127969a83 * mw0ebcbcfd_1ae1_4b65_978f_4079890aa5d9 * mwddae80e4_2e10_4a04_a71a_0ff06d595889 * mw18f7c7f5_5559_4d8e_8249_63dea329af29
   Antigen uptake by mature antigen presenting cells
88. Reaction_88: P0 [V_e] => p0 [V_e]
   rate = mw9f17bf5b_37ec_4fee_9288_4a95433a78b2 * mw8a846807_9b5a_471f_9457_f567de839c37 * mw18f7c7f5_5559_4d8e_8249_63dea329af29
   Antigen degradation in APC endosomes
89. Reaction_89: p0 [V_e] => (nothing)
   rate = mw65ee07d5_9e89_493f_a103_510076afc8fc * mwb1374bf8_a986_4c4e_927b_a982c9dc1fcc * mw18f7c7f5_5559_4d8e_8249_63dea329af29
   Epitope degradation in APC endosomes
90. Reaction_90: p0 [V_e] + M1 [A_e] => M1p0 [A_e]
   rate = mwf44d714c_88aa_4ed5_aed6_39448ccbd578 * mwb1374bf8_a986_4c4e_927b_a982c9dc1fcc * mw240584bb_4db5_458c_928c_73b243e32789 * mwd1d522ee_449c_4c04_9b80_7aca0a371bf6
   Antigen-MHC binding in endosome
91. Reaction_91: M1p0 [A_e] => p0 [V_e] + M1 [A_e]
   rate = mwe2270408_9bee_4e57_8fc7_1cf6688db447 * mwf44d714c_88aa_4ed5_aed6_39448ccbd578 * mw5faf204c_bfa8_4dcf_8a7c_8a980f811775 * mwd1d522ee_449c_4c04_9b80_7aca0a371bf6
   Antigen-MHC unbinding in endosome
92. Reaction_92: M1p0 [A_s] => M1 [A_s]
   rate = mwe2270408_9bee_4e57_8fc7_1cf6688db447 * mwf44d714c_88aa_4ed5_aed6_39448ccbd578 * mw8c782b94_ea1c_486d_ad8c_450323a59187 * mw6d76798c_dcfc_455e_829b_287f35a85784
   Antigen-MHC unbinding on APC surface
93. Reaction_93: M1p0 [A_e] => M1p0 [A_s]
   rate = mw39e7877c_4a3e_4274_9ced_be1d75db78df * mw5faf204c_bfa8_4dcf_8a7c_8a980f811775 * mwd1d522ee_449c_4c04_9b80_7aca0a371bf6
   Antigen-MHC translocation
94. Reaction_94: (nothing) => P1 [V_T]
   rate = mw9d31c9e2_d487_40f1_a06e_dc36debdde56 * (mw74e0028b_7b18_4281_b6cb_dab7b9c66b44 * (mwde93e23a_2d1d_45c8_ae5d_415eaaca7953 + mwbd7148d4_b0fa_4f39_8e5b_d51f61e3c0dd) * mwd7b3f48c_b5ce_4201_bf18_87b588f9c924 + mw74e0028b_7b18_4281_b6cb_dab7b9c66b44 * mwb96e6689_2bfd_4ac1_80fb_b6c319d4f1fd * mwd7b3f48c_b5ce_4201_bf18_87b588f9c924)
   Antigen deposition from dying cancer cells
95. Reaction_95: P1 [V_T] => (nothing)
   rate = mwd6dfdda5_195d_4534_9a0c_0e15d63ec1ab * mw3a624f08_69ec_4b8c_9aa1_7119c4bec533 * mw026862eb_87b1_405a_b373_64e65f51ca39
   Free antigen degradation
96. Reaction_96: P1 [V_T] => (nothing)
   rate = mw6c3785c4_b573_4833_a9c2_878a4548eee4 * mwae964a35_a00d_41e9_a0dc_1377bb8c8baa * mw3a624f08_69ec_4b8c_9aa1_7119c4bec533 * mw026862eb_87b1_405a_b373_64e65f51ca39
   Antigen uptake by all DC subtypes (cDC1+cDC2)
97. Reaction_97: (nothing) => P1 [V_e]
   rate = mw6c3785c4_b573_4833_a9c2_878a4548eee4 * mw0ebcbcfd_1ae1_4b65_978f_4079890aa5d9 * mw3a624f08_69ec_4b8c_9aa1_7119c4bec533 * mw18f7c7f5_5559_4d8e_8249_63dea329af29
   Antigen uptake by mature antigen presenting cells
98. Reaction_98: P1 [V_e] => p1 [V_e]
   rate = mw260d4eea_48c3_4c67_a590_24f78344ab14 * mw7f20e6c5_4a75_47a6_94c6_7590c3d4a80e * mw18f7c7f5_5559_4d8e_8249_63dea329af29
   Antigen degradation in APC endosomes
99. Reaction_99: p1 [V_e] => (nothing)
   rate = mwc8d17fc5_3217_4ee2_9fa0_80fcc262a890 * mw8fa393a1_b417_4b66_8cb2_7e8199830183 * mw18f7c7f5_5559_4d8e_8249_63dea329af29
   Epitope degradation in APC endosomes
100. Reaction_100: p1 [V_e] + M1 [A_e] => M1p1 [A_e]
   rate = mw95d3176c_7529_40ec_9001_fe3ed978db3f * mw8fa393a1_b417_4b66_8cb2_7e8199830183 * mw240584bb_4db5_458c_928c_73b243e32789 * mwd1d522ee_449c_4c04_9b80_7aca0a371bf6
   Antigen-MHC binding in endosome
101. Reaction_101: M1p1 [A_e] => p1 [V_e] + M1 [A_e]
   rate = mw2d9d11f7_d51f_46a5_a65b_cdd5de03219a * mw95d3176c_7529_40ec_9001_fe3ed978db3f * mwbb6e0a8b_edea_4df8_adea_22947416aa6a * mwd1d522ee_449c_4c04_9b80_7aca0a371bf6
   Antigen-MHC unbinding in endosome
102. Reaction_102: M1p1 [A_s] => M1 [A_s]
   rate = mw2d9d11f7_d51f_46a5_a65b_cdd5de03219a * mw95d3176c_7529_40ec_9001_fe3ed978db3f * mw03e382f6_a977_4b2a_a840_2881ff7b978d * mw6d76798c_dcfc_455e_829b_287f35a85784
   Antigen-MHC unbinding on APC surface
103. Reaction_103: M1p1 [A_e] => M1p1 [A_s]
   rate = mw39e7877c_4a3e_4274_9ced_be1d75db78df * mwbb6e0a8b_edea_4df8_adea_22947416aa6a * mwd1d522ee_449c_4c04_9b80_7aca0a371bf6
   Antigen-MHC translocation
104. Reaction_104: aPD1 [V_C] <=> aPD1 [V_P]
   rate = mwf82d50de_ed5c_4905_ade8_bf5a2678bb43 * (mw58606931_730b_4015_9cfe_503668638f2a / mwbae93351_469c_4367_98b5_ca5b769fdefa - mw92c736aa_c522_4a76_97cd_316f2de99799 / mwa0f97f55_51c3_4c27_94bd_6340a81c781e)
   aPD1 diffusive transport to peripheral compartment
105. Reaction_105: aPD1 [V_C] <=> aPD1 [V_T]
   rate = mwa0e191fa_1801_4a7d_aa60_acec7cf1ccf5 * (mw58606931_730b_4015_9cfe_503668638f2a / mwbae93351_469c_4367_98b5_ca5b769fdefa - mwc56275fd_78b7_4c08_a5a7_64bcb4bd32b2 / mw14d20201_b896_46c3_8af0_a6b9bdcb95f0)
   aPD1 diffusive transport to tumor compartment
106. Reaction_106: aPD1 [V_C] <=> aPD1 [V_LN]
   rate = mw08bb9073_970d_4c3d_ac24_5f9ad85cb1cd * (mw58606931_730b_4015_9cfe_503668638f2a / mwbae93351_469c_4367_98b5_ca5b769fdefa - mw179a1da8_d22d_4461_8389_a4a4be2bf954 / mw6d45d713_0c2d_4d5d_8120_40bead0547ea)
   aPD1 diffusive transport to lymph node compartment
107. Reaction_107: aPD1 [V_T] => aPD1 [V_LN]
   rate = mw950e91c5_b234_4965_97a0_63700699a259 * mw026862eb_87b1_405a_b373_64e65f51ca39 * mwc56275fd_78b7_4c08_a5a7_64bcb4bd32b2 / mw14d20201_b896_46c3_8af0_a6b9bdcb95f0
   aPD1 convective transport from tumor to lymph node
108. Reaction_108: aPD1 [V_LN] => aPD1 [V_C]
   rate = mw950e91c5_b234_4965_97a0_63700699a259 * mw026862eb_87b1_405a_b373_64e65f51ca39 * mw179a1da8_d22d_4461_8389_a4a4be2bf954 / mw6d45d713_0c2d_4d5d_8120_40bead0547ea
   aPD1 convective transport from lymph node to central
109. Reaction_109: aPD1 [V_C] => (nothing)
   rate = mwbc214e45_6a88_443c_a273_2117458eef1b * mw58606931_730b_4015_9cfe_503668638f2a
   Drug clearance from central compartment
110. Reaction_110: aPDL1 [V_C] <=> aPDL1 [V_P]
   rate = mw9e5e55e2_9fa1_4cd5_94a3_952d08a8705d * (mwc65aa847_a956_40dc_a3ea_88ae53c89362 / mw2389d4c0_28db_4854_a9f2_b715bb47cd85 - mw2ae3f142_a84a_4a99_8c7c_a004cd747d4d / mw6005dc8a_96f1_445b_8f81_c13c7cef838c)
   aPDL1 diffusive transport to peripheral compartment
111. Reaction_111: aPDL1 [V_C] <=> aPDL1 [V_T]
   rate = mwd6cb26c3_54d3_4f11_a349_c575028c41a1 * (mwc65aa847_a956_40dc_a3ea_88ae53c89362 / mw2389d4c0_28db_4854_a9f2_b715bb47cd85 - mw34d14913_d1f8_4fa1_a743_a13461867cf8 / mw9fe26a66_7d9b_4d0b_a9e1_a0f3a0a70412)
   aPDL1 diffusive transport to tumor compartment
112. Reaction_112: aPDL1 [V_C] <=> aPDL1 [V_LN]
   rate = mwf6948e9f_7e3d_40ec_8ab6_5c9bbafe62b9 * (mwc65aa847_a956_40dc_a3ea_88ae53c89362 / mw2389d4c0_28db_4854_a9f2_b715bb47cd85 - mw37a7113f_646b_4e3d_ac1d_dc691b85f166 / mw113945fb_afd9_4d2f_a524_05d52d225e25)
   aPDL1 diffusive transport to lymph node compartment
113. Reaction_113: aPDL1 [V_T] => aPDL1 [V_LN]
   rate = mw15f52404_9bde_4329_b5c9_22a77504db66 * mw026862eb_87b1_405a_b373_64e65f51ca39 * mw34d14913_d1f8_4fa1_a743_a13461867cf8 / mw9fe26a66_7d9b_4d0b_a9e1_a0f3a0a70412
   aPDL1 convective transport from tumor to lymph node
114. Reaction_114: aPDL1 [V_LN] => aPDL1 [V_C]
   rate = mw15f52404_9bde_4329_b5c9_22a77504db66 * mw026862eb_87b1_405a_b373_64e65f51ca39 * mw37a7113f_646b_4e3d_ac1d_dc691b85f166 / mw113945fb_afd9_4d2f_a524_05d52d225e25
   aPDL1 convective transport from lymph node to central
115. Reaction_115: aPDL1 [V_C] => (nothing)
   rate = mw8c20e523_516a_49d1_b968_d7f4feae352e * mwc65aa847_a956_40dc_a3ea_88ae53c89362
   Drug clearance from central compartment
116. Reaction_116: aPDL1 [V_C] => (nothing)
   rate = mw535aaa47_b219_4d13_bcc7_46c54ca69eea * mwc65aa847_a956_40dc_a3ea_88ae53c89362 / (mwc65aa847_a956_40dc_a3ea_88ae53c89362 + mwc628c956_4b6f_4694_b432_df23635b85cd)
   Nonlinear clearance of aPDL1 from central compartment
117. Reaction_117: aCTLA4 [V_C] <=> aCTLA4 [V_P]
   rate = mw552f5b29_8451_4e12_a764_77ffcc1c251f * (mw2442e7b6_0bfc_426b_93f5_430257b98759 / mwa1491ec2_0cf3_40a9_ad91_b8b5aa85f779 - mw818bbc2e_5a90_43d8_8d81_e2591e99f58e / mw9f5d2522_28bc_4631_b836_90aa05879d25)
   aCTLA4 diffusive transport to peripheral compartment
118. Reaction_118: aCTLA4 [V_C] <=> aCTLA4 [V_T]
   rate = mw4829081f_1143_4eae_a328_dee52a4a353b * (mw2442e7b6_0bfc_426b_93f5_430257b98759 / mwa1491ec2_0cf3_40a9_ad91_b8b5aa85f779 - mw370de411_61ce_488a_bb85_c665da80c326 / mw0a94e3c0_db2f_4363_afb4_bf9e33868cb9)
   aCTLA4 diffusive transport to tumor compartment
119. Reaction_119: aCTLA4 [V_C] <=> aCTLA4 [V_LN]
   rate = mwbba49e9b_2534_44ab_8d51_6d8d63bf5184 * (mw2442e7b6_0bfc_426b_93f5_430257b98759 / mwa1491ec2_0cf3_40a9_ad91_b8b5aa85f779 - mw2b92b3e6_b8ae_46ab_a52d_f8b790e5d267 / mwf90489b8_278e_4084_8206_5dcdec4c7e72)
   aCTLA4 diffusive transport to lymph node compartment
120. Reaction_120: aCTLA4 [V_T] => aCTLA4 [V_LN]
   rate = mw1dea6bdc_3242_4e8b_9251_7ca63f245b35 * mw026862eb_87b1_405a_b373_64e65f51ca39 * mw370de411_61ce_488a_bb85_c665da80c326 / mw0a94e3c0_db2f_4363_afb4_bf9e33868cb9
   aCTLA4 convective transport from tumor to lymph node
121. Reaction_121: aCTLA4 [V_LN] => aCTLA4 [V_C]
   rate = mw1dea6bdc_3242_4e8b_9251_7ca63f245b35 * mw026862eb_87b1_405a_b373_64e65f51ca39 * mw2b92b3e6_b8ae_46ab_a52d_f8b790e5d267 / mwf90489b8_278e_4084_8206_5dcdec4c7e72
   aCTLA4 convective transport from lymph node to central
122. Reaction_122: aCTLA4 [V_C] => (nothing)
   rate = mw8b036627_280e_40d3_b7a3_0b291d1ee33b * mw2442e7b6_0bfc_426b_93f5_430257b98759
   Drug clearance from central compartment
123. Reaction_123: (nothing) => PDL1 [syn_CD8_C1]
   rate = mwf992d5e2_1989_49fc_944a_52cc8ebf5cbb * mwb2ccf7c6_c4e4_4a20_83ea_a8eb8bd4c7e9 / (mwb2ccf7c6_c4e4_4a20_83ea_a8eb8bd4c7e9 + mwaa762233_f1fb_4956_b061_0a625f492442) * (1 - mw784307a0_a83b_4fcb_9a41_cfb50a98b186 / (mw9f1b3e13_4d41_48e7_ac0d_73179ab9c4c7 * mw16bcfc9b_aac5_4cb8_a902_714d80498de8 / mwdae4b078_3940_4ae3_90ee_d2e8da02e2e5))
   Translocation of PDL1 between cell surface and cytoplasm
124. Reaction_124: (nothing) => PDL2 [syn_CD8_C1]
   rate = mwf992d5e2_1989_49fc_944a_52cc8ebf5cbb * mwbd2bbe0a_1c8e_403f_bc64_48c89dc16368 * mwb2ccf7c6_c4e4_4a20_83ea_a8eb8bd4c7e9 / (mwb2ccf7c6_c4e4_4a20_83ea_a8eb8bd4c7e9 + mwaa762233_f1fb_4956_b061_0a625f492442) * (1 - mw29ae7c85_74e8_4f98_afee_6e126f3df20b / (mw9f1b3e13_4d41_48e7_ac0d_73179ab9c4c7 * mw16bcfc9b_aac5_4cb8_a902_714d80498de8 / mwdae4b078_3940_4ae3_90ee_d2e8da02e2e5 * mwbd2bbe0a_1c8e_403f_bc64_48c89dc16368))
   Translocation of PDL2 between cell surface and cytoplasm
125. Reaction_125: (nothing) => PDL1 [syn_CD8_C1]
   rate = mw48620263_f54c_4414_adb4_2ac50e0e53af * (mw9f1b3e13_4d41_48e7_ac0d_73179ab9c4c7 / mwdae4b078_3940_4ae3_90ee_d2e8da02e2e5 - mw784307a0_a83b_4fcb_9a41_cfb50a98b186) * mw3195a6cf_701e_4d5f_b7bb_3fd0b5ca5ce5
   Translocation of PDL1 between cell surface and cytoplasm
126. Reaction_126: (nothing) => PDL2 [syn_CD8_C1]
   rate = mw48620263_f54c_4414_adb4_2ac50e0e53af * (mw9f1b3e13_4d41_48e7_ac0d_73179ab9c4c7 / mwdae4b078_3940_4ae3_90ee_d2e8da02e2e5 * mwbd2bbe0a_1c8e_403f_bc64_48c89dc16368 - mw29ae7c85_74e8_4f98_afee_6e126f3df20b) * mw3195a6cf_701e_4d5f_b7bb_3fd0b5ca5ce5
   Translocation of PDL2 between cell surface and cytoplasm
127. Reaction_127: PD1 [syn_CD8_C1] + PDL1 [syn_CD8_C1] <=> PD1_PDL1 [syn_CD8_C1]
   rate = (mwb438f411_db96_4ee3_bb98_8b90ec6904db * mw9ac9db66_cd5b_46ed_bdb0_1f00dd689c7a * mw8d43959d_9ae5_4052_8a1a_2a02fa59f982 - mw3fef35da_9a23_46b6_8bb4_ae040ca857e2 * mw84ab8e21_afea_4d80_b08d_484b32b38a96) * mw3195a6cf_701e_4d5f_b7bb_3fd0b5ca5ce5
   binding and unbinding of PD1 PDL1 in synapse
128. Reaction_128: PD1 [syn_CD8_C1] + PDL2 [syn_CD8_C1] <=> PD1_PDL2 [syn_CD8_C1]
   rate = (mw0f8d95cb_6764_4451_92d5_835d2fbeed91 * mw9ac9db66_cd5b_46ed_bdb0_1f00dd689c7a * mwbc3b4944_0b10_4eda_8a60_f1e90ff8fd0b - mw09a4260a_a6c3_4423_b291_bb75f5146a39 * mw1e838e59_df67_4ba0_bb32_a4215d28137b) * mw3195a6cf_701e_4d5f_b7bb_3fd0b5ca5ce5
   binding and unbinding of PD1 PDL2 in synapse
129. Reaction_129: PD1 [syn_CD8_C1] <=> PD1_aPD1 [syn_CD8_C1]
   rate = (2 * mw8553ebbd_0093_46ac_806b_70e8ddc319d5 * mw9ac9db66_cd5b_46ed_bdb0_1f00dd689c7a * mwc56275fd_78b7_4c08_a5a7_64bcb4bd32b2 / mw14d20201_b896_46c3_8af0_a6b9bdcb95f0 - mwaee72a90_408a_41e2_ab7f_051e8f560e7a * mw071cbed7_31b5_4724_bef6_217aedfb48be) * mw3195a6cf_701e_4d5f_b7bb_3fd0b5ca5ce5
   binding and unbinding of PD1 to aPD1 on CD8 surface in synapse
130. Reaction_130: PD1_aPD1 [syn_CD8_C1] + PD1 [syn_CD8_C1] <=> PD1_aPD1_PD1 [syn_CD8_C1]
   rate = (mw354a7867_ee50_4b26_84b5_9e96f0090ed7 * mw8553ebbd_0093_46ac_806b_70e8ddc319d5 * mw9ac9db66_cd5b_46ed_bdb0_1f00dd689c7a * mw071cbed7_31b5_4724_bef6_217aedfb48be - 2 * mwaee72a90_408a_41e2_ab7f_051e8f560e7a * mwa6f97c8b_dc7a_414e_b5f0_b6a8d9fe7334) * mw3195a6cf_701e_4d5f_b7bb_3fd0b5ca5ce5
   binding and unbinding of PD1 to PD1-aPD1 on CD8 surface in synapse
131. Reaction_131: PDL1 [syn_CD8_C1] <=> PDL1_aPDL1 [syn_CD8_C1]
   rate = (2 * mw625882e5_6cc5_4ed5_ab14_9280167293e6 * mw8d43959d_9ae5_4052_8a1a_2a02fa59f982 * mw34d14913_d1f8_4fa1_a743_a13461867cf8 / mw9fe26a66_7d9b_4d0b_a9e1_a0f3a0a70412 - mw212f9abf_90a1_4c57_8260_a104f95b1159 * mw7c840a58_45f5_413c_83c7_1df7e1c6ba1d) * mw3195a6cf_701e_4d5f_b7bb_3fd0b5ca5ce5
   binding and unbinding of PDL1 to aPDL1 on C1 surface in synapse
132. Reaction_132: PDL1_aPDL1 [syn_CD8_C1] + PDL1 [syn_CD8_C1] <=> PDL1_aPDL1_PDL1 [syn_CD8_C1]
   rate = (mwcf774ecf_e582_4170_b4c0_523dfa1f551d * mw625882e5_6cc5_4ed5_ab14_9280167293e6 * mw8d43959d_9ae5_4052_8a1a_2a02fa59f982 * mw7c840a58_45f5_413c_83c7_1df7e1c6ba1d - 2 * mw212f9abf_90a1_4c57_8260_a104f95b1159 * mw14a838d9_b5be_4db4_971d_309a92d14cf8) * mw3195a6cf_701e_4d5f_b7bb_3fd0b5ca5ce5
   binding and unbinding of PDL1 to PDL1-aPDL1 on C1 surface in synapse
133. Reaction_133: CD28 [syn_CD8_C1] + CD80 [syn_CD8_C1] <=> CD28_CD80 [syn_CD8_C1]
   rate = (2 * mw9bf3cdab_bc2f_46bf_a744_da6e6f3ff67c * mw33dce2b1_47c5_4799_b51b_832da60e80e9 * mwa051dfa9_7b5d_4955_b0a9_838e930d6b1a - mw3443cae3_f215_4e9e_94c4_f06868bfe919 * mw3b60e054_01b2_4a07_bf3c_db00eb8a30ba) * mw3195a6cf_701e_4d5f_b7bb_3fd0b5ca5ce5
   binding and unbinding of CD28 and CD80 in synapse
134. Reaction_134: CD28_CD80 [syn_CD8_C1] + CD28 [syn_CD8_C1] <=> CD28_CD80_CD28 [syn_CD8_C1]
   rate = (mw9bf3cdab_bc2f_46bf_a744_da6e6f3ff67c * mw33dce2b1_47c5_4799_b51b_832da60e80e9 * mw3b60e054_01b2_4a07_bf3c_db00eb8a30ba - 2 * mw3443cae3_f215_4e9e_94c4_f06868bfe919 * mwcd3c708e_5ca7_416a_838f_fa7c384a5a2d) * mw3195a6cf_701e_4d5f_b7bb_3fd0b5ca5ce5
   binding and unbinding of CD28-CD80 and CD28 in synapse
135. Reaction_135: CD28 [syn_CD8_C1] + CD86 [syn_CD8_C1] <=> CD28_CD86 [syn_CD8_C1]
   rate = (mw86d6bc48_1e82_4202_9dc7_daeb2de00370 * mw33dce2b1_47c5_4799_b51b_832da60e80e9 * mw092e5c07_8244_4d64_843f_143851d45537 - mw664726cf_2581_47ca_b2a6_c9b706f8865c * mwfe3833ce_f603_4831_a5e4_33d736f4224f) * mw3195a6cf_701e_4d5f_b7bb_3fd0b5ca5ce5
   binding and unbinding of CD28 and CD86 in synapse
136. Reaction_136: CTLA4 [syn_CD8_C1] + CD80 [syn_CD8_C1] <=> CD80_CTLA4 [syn_CD8_C1]
   rate = (4 * mwca312fd3_d8ba_4758_8e31_38db752910d7 * mwdec60634_eb88_4be5_8f9b_d3ce53f11577 * mwa051dfa9_7b5d_4955_b0a9_838e930d6b1a - mw08e8f9bb_5702_49f3_a3ac_0c34cc675106 * mw725738ca_f4df_48d5_9873_5da0b9c74442) * mw3195a6cf_701e_4d5f_b7bb_3fd0b5ca5ce5
   binding and unbinding of CTLA4 and CD80 in synapse